MIBiG BGC0002501: penigainamide A, penigainamide B, penigainamide C, adametizine A and 4 more

Organism: Penicillium steckii (NCBI taxon 303698)
Biosynthetic class: other ('Alkaloid')
Locus: MT489695.1, positions 1-53110. Evidence linking the locus to the compound: Enzymatic assays
Annotation: completeness unknown, quality questionable.

Compounds
penigainamide A: SMILES COC1=C(OC)C(O)=C([C@@H]2SSS[C@@]34C[C@@]5(O)[C@@H](ON3C(=O)[C@@H]2N(C)C4=O)[C@H](O)C=C[C@H]5Cl)C=C1; database ids npatlas:NPA033197
penigainamide B: SMILES COC1=C(OC)C(O)=C([C@@H]2S[C@@]34C[C@]56O[C@H]5C=C[C@@H](O)[C@@H]6ON3C(=O)[C@@H]2N(C)C4=O)C=C1; database ids npatlas:NPA033198
penigainamide C: SMILES COC1=C(OC)C(O)=C([C@@H]2S[C@@]34C[C@@]5(O)[C@@H](ON3C(=O)[C@@H]2N(C)C4=O)[C@H](O)C=C[C@H]5Cl)C=C1; database ids npatlas:NPA033199
adametizine A: SMILES COC1=C(OC)C(O)=C([C@@H]2SS[C@@]34C[C@@]5(O)[C@@H](ON3C(=O)[C@@H]2N(C)C4=O)[C@H](O)C=C[C@H]5Cl)C=C1; database ids npatlas:NPA032415
FA2097: SMILES COC1=C(OC)C(O)=C([C@H]2SS[C@@]34C[C@]56O[C@H]5C=C[C@@H](O)[C@@H]6ON3C(=O)[C@@H]2N(C)C4=O)C=C1; database ids npatlas:NPA032768
outovirin A: SMILES CN1[C@@H]2[C@H](S[C@@]3(C1=O)C[C@@]4([C@@H](C=C[C@H]([C@@H]4ON3C2=O)O)O)O)C5=C(C(=C(C=C5)OC)OC)O; database ids npatlas:NPA021907, pubchem:139589595, chemspider:78438879
outovirin C: SMILES CN1[C@@H]2[C@H](SSS[C@@]3(C1=O)C[C@@]4([C@@H](C=C[C@H]([C@@H]4ON3C2=O)O)O)O)C5=C(C(=C(C=C5)OC)OC)O; database ids npatlas:NPA021908, pubchem:139589596, chemspider:78438880
pretrichodermamide C: SMILES CN1[C@@H]2[C@H](SS[C@@]3(C1=O)C[C@@]4([C@@H](C=C[C@H]([C@@H]4ON3C2=O)O)O)O)C5=C(C(=C(C=C5)OC)OC)O; database ids npatlas:NPA003927

Genes, in cluster order
Pen4-1 (QPP19361.1; 410 aa, - strand): Pen4-1. predicted role: biosynthetic, additional
PenK (QPP19362.1; 583 aa, - strand): PenK. predicted role: biosynthetic, additional
Pen4-2 (QPP19363.1; 291 aa, - strand): Pen4-2
Pen5 (QPP19364.1; 528 aa, + strand): Pen5
Pen6 (QPP19365.1; 729 aa, - strand): Pen6. predicted role: transport
Pen7 (QPP19366.1; 440 aa, + strand): Pen7
PenP (QPP19367.1; 1583 aa, - strand): PenP. predicted role: biosynthetic; domain order PCP - Condensation_DCL - AMP-binding - PP-binding - Condensation_LCL
Pen8 (QPP19368.1; 157 aa, - strand): Pen8
PenF (QPP19369.1; 452 aa, + strand): PenF. predicted role: biosynthetic, additional; domains p450
Pen9 (QPP19370.1; 414 aa, - strand): Pen9. predicted role: biosynthetic, additional
Pen10 (QPP19371.1; 507 aa, + strand): Pen10. predicted role: biosynthetic, additional; domains p450
Pen11 (QPP19372.1; 304 aa, - strand): Pen11
PenT (QPP19373.1; 311 aa, + strand): PenT. predicted role: biosynthetic, additional; domains Pyr_redox_2
Pen12 (QPP19374.1; 364 aa, - strand): Pen12. predicted role: biosynthetic, additional
Pen13 (QPP19375.1; 356 aa, - strand): Pen13
Pen14 (QPP19376.1; 511 aa, + strand): Pen14. predicted role: biosynthetic, additional; domains p450
Pen15 (QPP19377.1; 524 aa, - strand): Pen15. predicted role: biosynthetic, additional; domains p450
Pen16 (QPP19378.1; 515 aa, + strand): Pen16. predicted role: biosynthetic, additional; domains p450
PenN (QPP19379.1; 274 aa, + strand): PenN
PenT_ (QPP19380.1; 312 aa, - strand): PenT*. predicted role: biosynthetic, additional; domains Pyr_redox_2
PenC (QPP19381.1; 529 aa, + strand): PenC. predicted role: biosynthetic, additional; domains p450
PenI (QPP19382.1; 430 aa, + strand): PenI. predicted role: biosynthetic, additional; domain order Aminotran_1_2
PenM (QPP19383.1; 428 aa, + strand): PenM. predicted role: biosynthetic, additional
PenA (QPP19384.1; 554 aa, + strand): PenA. predicted role: transport
PenG (QPP19385.1; 255 aa, + strand): PenG. predicted role: biosynthetic, additional; domains GST_C
PenJ (QPP19386.1; 468 aa, + strand): PenJ

References: PMID 32816319, doi:10.1002/cbic.202000403